# Alpha-beta T cell receptor complex, TRBC2 variant
Organism: Homo sapiens
Complex Portal accession: CPX-6482
Also called: TR-CD3 complex; TRC; TCR-CD3 complex
Assembly: Heterooctamer

Antigen-specific receptor on the cell surface of T lymphocytes essential to the immune response. Recognises peptide-major histocompatibility complexes (pMHC) that are displayed by antigen presenting cells, a prerequisite for efficient T cell adaptive immunity against pathogens. Each TCR possesses unique antigen specificity, determined by the antigen binding site created by the variable regions of the alpha and beta subunits (TRAC, TRBC2). Binding of alpha-beta subunits to the antigen bound to MHC initiates TCR clustering on the cell surface. Downstream signalling is activate by LCK (P06239) which phosphorylates the cytoplasmic immunoreceptor tyrosine-based activation motifs (ITAMs) of subunits CD3G, CD3D, CD3E and CD247. As antigens only bind to the extracellular domains of the alpha and beta subunits and they do not possess ITAMs the TCR-pMHC-binding information is probably relayed via the ITAMs of the cytoplasmic tails of the CD3 subunits.

Properties: The alpha and beta subunits both contain extracellular constant and variable domains; the variable domains, with three hypervariable regions, are omitted from this entry as they are unique to each T cell. While all subunits have a single transmembrane domain and protrude into both the extracellular and cytoplasmic space, TRAC and TRBC1 contain very short cytoplasmic tails and CD247 a very short extracellular domain. The complex consists of 4 internal dimers: TCRalpha-beta (TRAC-TRBC2), CD3delta-epsilon (CD3D-CD3E), CD3gamma-epsilon (CD3G-CD3E) and the CD3zeta homodimer (CD247). The overall structure of the TCR-CD3 complex is shaped like an ice cream cone with an extracellular portion protruding from the plasma membrane. The TCR constant alpha and beta domains and the extracellular domains of CD3gamma-epsilon and CD3delta-epsilon are arranged with an approximate three-fold symmetry, constituting the middle section of the complex. The TCR alpha and beta variable domains protrude out of the plane defined by this middle section and are positioned most distal to the plasma membrane. The transmembrane segment of the complex contains eight helices, which form a helix-bundle-like structure with the two transmembrane helices of TCR alpha and beta at the centre.

Gene Ontology: plasma membrane (GO:0005886); adaptive immune response (GO:0002250); T cell receptor signaling pathway (GO:0050852); antigen binding (GO:0003823); alpha-beta T cell activation (GO:0046631); MHC class II receptor activity (GO:0032395); MHC class Ib receptor activity (GO:0032394); MHC class I receptor activity (GO:0032393); alpha-beta T cell receptor complex (GO:0042105)

Components:
- TRBC2 (T cell receptor beta constant 2, UniProt A0A5B9), 1 copy
- TRAC (T cell receptor alpha chain constant, UniProt P01848), 1 copy
- CD3D (T-cell surface glycoprotein CD3 delta chain, UniProt P04234), 1 copy
- CD3E (T-cell surface glycoprotein CD3 epsilon chain, UniProt P07766), 2 copies
- CD3G (T-cell surface glycoprotein CD3 gamma chain, UniProt P09693), 1 copy
- CD247 (T-cell surface glycoprotein CD3 zeta chain, UniProt P20963), 2 copies

Disease: TCR-alpha-beta-positive T-cell deficiency [MONDO:0014160]: a primary immunodeficiency disorder manifesting with recurrent respiratory infections, candidiasis, diarrhea, and failure to thrive. Patients show a clear predisposition to herpes viral infections, and features of immune dysregulation, including hypereosinophilia, vitiligo, and alopecia areata. Other features include lymphadenopathy and hepatosplenomegaly. CD3+ T-cells express TCR- gamma; delta, but little or no TCR-alpha; beta.
Reactome: R-HSA-203493
PDB structures: 1xiw, 6jxr
EMDB maps: EMD-9895
Evidence: physical interaction evidence used in manual assertion (ECO:0000353); emdb:EMD-9895
References: PMID 31461748, PMID 29789755